Reaction: GlcNAc-beta1->3Gal-beta1->4GlcNAc-beta-pNP + H2O <-> p-Nitrophenyl-N-acetyl-beta-D-glucosaminide + GlcNAc-beta1->3Gal (SABIO-RK)

Bacteroides fragilis: keratan-sulfate endo-1,4-beta-galactosidase (EC 3.2.1.103). Source: Kinetic studies on endo-beta-galactosidase by a novel colorimetric assay and synthesis of N-acetyllactosamine-repeating oligosaccharide beta-glycosides using its transglycosylation activity (PMID 12950254).
  - H2O + GlcNAc-beta1->3Gal-beta1->4GlcNAc-beta-pNP => p-Nitrophenyl-N-acetyl-beta-D-glucosaminide + GlcNAc-beta1->3Gal; rate law Michaelis-Menten; pH 5.8, 37 °C; concentration(GlcNAc-beta1->3Gal-beta1->4GlcNAc-beta-pNP) 5e-05 to 0.0004 M, Vmax 0.0002033 mol s^-1 g^-1, Km(GlcNAc-beta1->3Gal-beta1->4GlcNAc-beta-pNP) 0.00046 M, kcat/Km(GlcNAc-beta1->3Gal-beta1->4GlcNAc-beta-pNP) 1.33e+04 M^-1 s^-1, kcat 6.1 s^-1
Citrobacter freundii: keratan-sulfate endo-1,4-beta-galactosidase (EC 3.2.1.103). Source: Kinetic studies on endo-beta-galactosidase by a novel colorimetric assay and synthesis of N-acetyllactosamine-repeating oligosaccharide beta-glycosides using its transglycosylation activity (PMID 12950254).
  - GlcNAc-beta1->3Gal-beta1->4GlcNAc-beta-pNP + H2O => p-Nitrophenyl-N-acetyl-beta-D-glucosaminide + GlcNAc-beta1->3Gal; rate law Michaelis-Menten; pH 5.8, 37 °C; concentration(GlcNAc-beta1->3Gal-beta1->4GlcNAc-beta-pNP) 5e-05 to 0.0004 M, kcat 19.7 s^-1, Vmax/Km(GlcNAc-beta1->3Gal-beta1->4GlcNAc-beta-pNP) 10.02 l g^-1 s^-1, Km(GlcNAc-beta1->3Gal-beta1->4GlcNAc-beta-pNP) 7e-05 M, Vmax 0.0007017 mol s^-1 g^-1, kcat/Km(GlcNAc-beta1->3Gal-beta1->4GlcNAc-beta-pNP) 2.81e+05 M^-1 s^-1